SINAT5 (TRAF-like superfamily protein)
Arabidopsis thaliana, UbiBrowser, known E3 ligase substrates

E3 family: RING

Substrates (1):
- NAC021: PMID 22199232
